Cytochrome P450 monooxygenase ecdH (gene ECDH, UniProt K0E684, HMDBP13367); also called Echinocandin B biosynthetic cluster protein H

Organism: Aspergillus sp. ATCC 58397
EC: 1.-.-.-
Specific function: Cytochrome P450 monooxygenase; part of the gene cluster that mediates the biosynthesis of echinocandin B, a fungal lipidated cyclic hexapeptide that acts as an antifungal agent (PubMed:22998630). Linoleoyl-AMP, produced by the fatty-acyl-AMP ligase ecdI, is transferred to the initiation carrier domain (T0) of ecdA (PubMed:22998630). The linoleoyl-S-phosphopantetheinyl-T0 is sequentially extended with L-ornithine, L-threonine, L-proline, L-homotyrosine, L-threonine, and 4R-methyl-L-proline to form the linear hexapeptide (PubMed:22998630). Thereafter, the terminal condensation (C7) performs macrocyclization of the NRPS product and the cyclic scaffold is released from ecdA (PubMed:22998630). All six of the amino acid residues are hydroxylated, including 4R,5R-dihydroxy-L-ornithine, 4R-hydroxyl-L-proline, 3S,4S-dihydroxy-L-homotyrosine, and 3S-hydroxyl-4S-methyl-L-prolin (PubMed:22998630). In the pathway, all the hydroxylation reactions are proposed to occur following completion of the cyclic peptide, so the unhydroxylated precursor produced by ecdA will undergo six rounds of hydroxylation (PubMed:22998630). Five hydroxylase genes (ecdG, ecdH, ecdK, htyE and htyF) are embedded within the echinocandin B (ecd) and L-homotyrosine (hty) clusters (PubMed:22998630).
Domains: p450 (PF00067)

Associated metabolites
Echinocandin B

Gene Ontology
Cellular component: integral to membrane
Molecular function: iron ion binding; monooxygenase activity; heme binding; oxidoreductase activity, acting on paired donors, with incorporation or reduction of molecular oxygen

References
PMID 22998630